quercetin 3-O-glucuronide
Homo sapiens, Comparative Toxicogenomics Database, MeSH C443401

Quercetin 3-O-glucuronide results in decreased expression of protein:
- APP (PMID 23097297)

Quercetin 3-O-glucuronide results in increased expression of mRNA:
- PPARG (PMID 25765892)

Interactions in context:
- quercetin 3-O-glucuronide inhibits the reaction [Norepinephrine binds to ADRB2 protein] (PMID 24929186)
- quercetin 3-O-glucuronide analog inhibits the reaction [AGT protein results in increased phosphorylation of JUN protein] (PMID 12054679)
- quercetin 3-O-glucuronide inhibits the reaction [ALOX5 protein results in increased chemical synthesis of Leukotriene B4] (PMID 18096136)
- quercetin 3-O-glucuronide inhibits the reaction [APP protein binds to APP protein modified form] (PMID 23097297)
- quercetin 3-O-glucuronide inhibits the reaction [Lysophosphatidylcholines results in increased expression of CAV1 mRNA] (PMID 27257344)
- quercetin 3-O-glucuronide inhibits the reaction [Norepinephrine results in increased expression of HMOX1 mRNA] (PMID 24929186)
- quercetin 3-O-glucuronide inhibits the reaction [Lysophosphatidylcholines results in increased expression of ICAM1 mRNA] (PMID 27257344)
- quercetin 3-O-glucuronide inhibits the reaction [Palmitates results in increased phosphorylation of IKBKB protein] (PMID 23504962)
- quercetin 3-O-glucuronide inhibits the reaction [Palmitates results in increased secretion of IL6 protein] (PMID 23504962)
- quercetin 3-O-glucuronide inhibits the reaction [Palmitates inhibits the reaction [INS protein results in increased chemical synthesis of Nitric Oxide]] (PMID 23504962)
- quercetin 3-O-glucuronide inhibits the reaction [Palmitates inhibits the reaction [INS protein results in increased phosphorylation of IRS1 protein]] (PMID 23504962)
- quercetin 3-O-glucuronide inhibits the reaction [Palmitates inhibits the reaction [INS protein results in increased phosphorylation of NOS3 protein]] (PMID 23504962)
- quercetin 3-O-glucuronide inhibits the reaction [Palmitates results in increased phosphorylation of IRS1 protein] (PMID 23504962)
- quercetin 3-O-glucuronide inhibits the reaction [Norepinephrine results in increased expression of MMP2 mRNA] (PMID 24929186)
- quercetin 3-O-glucuronide inhibits the reaction [Norepinephrine results in increased activity of MMP9 protein] (PMID 24929186)
- quercetin 3-O-glucuronide inhibits the reaction [Norepinephrine results in increased expression of MMP9 mRNA] (PMID 24929186)
- quercetin 3-O-glucuronide inhibits the reaction [Palmitates results in increased phosphorylation of RELA protein] (PMID 23504962)
- quercetin 3-O-glucuronide analog inhibits the reaction [SLC22A8 protein results in increased transport of 4-carboxyfluorescein] (PMID 21244849)
- quercetin 3-O-glucuronide inhibits the reaction [SLC22A8 protein results in increased transport of 4-carboxyfluorescein] (PMID 21244849)
- SLC22A8 protein results in increased uptake of quercetin 3-O-glucuronide analog (PMID 21244849)
- quercetin 3-O-glucuronide inhibits the reaction [[lipopolysaccharide, E coli O55-B5 co-treated with TNF protein] results in increased expression of VCAM1 protein] (PMID 17880982)
- quercetin 3-O-glucuronide inhibits the reaction [Palmitates results in increased secretion of TNF protein] (PMID 23504962)

Effects on cell and tissue processes:
- quercetin 3-O-glucuronide inhibits the reaction [Norepinephrine results in increased activation of GTPase activity], in Mammary Glands, Human, Cell Line, Tumor (PMID 24929186)
- quercetin 3-O-glucuronide inhibits the reaction [Palmitates inhibits the reaction [INS protein results in increased activation of protein kinase B activity]], in Human Umbilical Vein Endothelial Cells (PMID 23504962)
- quercetin 3-O-glucuronide inhibits the reaction [N-Formylmethionine Leucyl-Phenylalanine results in increased calcium ion import across plasma membrane], in Neutrophils (PMID 18639531)
- quercetin 3-O-glucuronide inhibits the reaction [Norepinephrine results in increased cAMP biosynthetic process], in Mammary Glands, Human, Cell Line, Tumor (PMID 24929186)
- quercetin 3-O-glucuronide inhibits the reaction [Norepinephrine results in increased positive regulation of ERK1 and ERK2 cascade], in Mammary Glands, Human, Cell Line, Tumor (PMID 24929186)
- quercetin 3-O-glucuronide inhibits the reaction [Palmitates results in increased positive regulation of I-kappaB kinase/NF-kappaB signaling], in Human Umbilical Vein Endothelial Cells (PMID 23504962)
- quercetin 3-O-glucuronide inhibits the reaction [Palmitates results in decreased positive regulation of mitochondrial membrane potential], in Human Umbilical Vein Endothelial Cells (PMID 23504962)
- quercetin 3-O-glucuronide inhibits the reaction [Norepinephrine results in increased positive regulation of p38MAPK cascade], in Mammary Glands, Human, Cell Line, Tumor (PMID 24929186)
- quercetin 3-O-glucuronide inhibits the reaction [Epinephrine results in increased positive regulation of reactive oxygen species biosynthetic process], in Mammary Glands, Human, Cell Line, Tumor (PMID 24929186)
- quercetin 3-O-glucuronide inhibits the reaction [Norepinephrine results in increased positive regulation of reactive oxygen species biosynthetic process], in Mammary Glands, Human, Cell Line, Tumor (PMID 24929186)
- quercetin 3-O-glucuronide inhibits the reaction [Palmitates results in increased positive regulation of reactive oxygen species biosynthetic process], in Human Umbilical Vein Endothelial Cells (PMID 23504962)
- quercetin 3-O-glucuronide inhibits the reaction [[osteum affects triglyceride metabolic process] which results in increased abundance of Triglycerides], in Hep G2 Cells (PMID 33596472)
